Source: MetaCyc pathway diagram

Processes:
1. H2O + GlcNAc-1,6-anhMurNAc-L-Ala-γ-D-Glu-DAP-D-Ala => N-acetyl-β-D-glucosamine-1,6-anhydro-N-acetyl-β-D-muramate + L-alanyl-γ-D-glutamyl-meso-2,6-diaminopimeloyl-D-alanine
   catalysed by: AmpD [membrane]; AmpD; AmiD [cell outer membrane]
2. H2O + N-acetyl-β-D-glucosamine-1,6-anhydro-N-acetyl-β-D-muramate => GlcNAc + 1,6-anhydro-N-acetyl-β-muramate
   catalysed by: NagZ
3. 1,6-anhydro-N-acetyl-β-muramate + ATP + H2O => ADP + N-acetyl-D-muramate 6-phosphate + H+
   catalysed by: AnmK; AnmK (needs or is activated by Mg2+) (inhibited by ADP)
4. H2O + N-acetyl-D-muramate 6-phosphate <=> (R)-lactate + N-acetyl-D-glucosamine 6-phosphate
   catalysed by: MurQ
5. H2O + N-acetyl-D-glucosamine 6-phosphate => acetate + D-glucosamine 6-phosphate
   catalysed by: NagA (needs or is activated by Zn2+) (inhibited by F6P, acetate, D-glucosamine 6-phosphate); NagA; NagA (needs or is activated by Co2+) (inhibited by Cu2+, N-ethylmaleimide, EDTA, p-chloromercuribenzoate)
6. D-glucosamine 6-phosphate <=> D-glucosamine 1-phosphate
   catalysed by: PgmL; GlmM
7. acetyl-CoA + D-glucosamine 1-phosphate => H+ + N-acetyl-α-D-glucosamine 1-phosphate + coenzyme A
   catalysed by: GlmU (needs or is activated by Mg2+) (inhibited by 2-nitro-5-thiocyanobenzoate, p-hydroxymercuribenzoate, UDP-N-acetyl-α-D-muramate, 5,5'-dithio-bis-2-nitrobenzoate, N-acetyl-α-D-glucosamine 1-phosphate, dihydro-UDP-N-acetylmuramate, N-ethylmaleimide, N-acetyl-D-muramate, iodoacetamide, N-acetyl-α-D-muramate 1-phosphate)
8. N-acetyl-α-D-glucosamine 1-phosphate + H+ + UTP => UDP-N-acetyl-α-D-glucosamine + diphosphate
   catalysed by: UDP-N-acetylglucosamine pyrophosphorylase (needs or is activated by Ni2+, Fe2+, Co2+, Cu2+, Mg2+, Mn2+, Zn2+); UDP-N-acetylglucosamine pyrophosphorylase; GlmU; AT2G35020.1
9. phosphoenolpyruvate + UDP-N-acetyl-α-D-glucosamine => UDP-N-acetyl-α-D-glucosamine-enolpyruvate + phosphate
   catalysed by: MurZ (inhibited by fosfomycin); MurA (inhibited by UDP-N-acetyl-α-D-muramate, fosfomycin, bromoacetate, UDP-N-acetyl-α-D-glucosamine 3'-phosphate); MurA; MurA (inhibited by fosfomycin)
10. H+ + UDP-N-acetyl-α-D-glucosamine-enolpyruvate + NADPH => UDP-N-acetyl-α-D-muramate + NADP+
   catalysed by: MurB
11. L-alanyl-γ-D-glutamyl-meso-2,6-diaminopimeloyl-D-alanine + H2O => L-alanyl-γ-D-glutamyl-meso-diaminopimelate + D-ala
   catalysed by: MepS [cell outer membrane]; IdcA; LdcA
12. UDP-N-acetyl-α-D-muramate + L-alanyl-γ-D-glutamyl-meso-diaminopimelate + ATP => UDP-N-acetyl-α-D-muramoyl-L-alanyl-γ-D-glutamyl-meso-2,6-diaminopimelate + ADP + phosphate + H+
   catalysed by: Mpl

The pathway described above is: peptidoglycan recycling I

Identifier: PWY0-1261
